Organism: Streptomyces sp. (strain SA-COO)

Member: Cholesterol oxidase, gene choA, UniProt P12676, EC 1.1.3.6, 5.3.3.1
  cholesterol + O2 => cholest-5-en-3-one + H2O2 [RHEA:32183] PMID:9922167
  cholest-5-en-3-one => cholest-4-en-3-one [RHEA:32187] PMID:9922167
  Cofactors: FAD
  Location: Secreted
  Function: Bifunctional enzyme that catalyzes the oxidation and isomerization of cholesterol to cholestenone (cholest-4-en-3-one), an initial step in the cholesterol degradation process (PubMed:9922167). The cholesterol degradation pathway allows the bacterium to utilize cholesterol as its sole source of carbon and energy (PubMed:9922167).
  Evidence for the pathway: curator inference (PMID:9922167)

Pathway: cholesterol degradation (steroid metabolism) in Streptomyces sp. (strain SA-COO).
